Arabidopsis MRG domain proteins bridge two histone modifications
Organism: Arabidopsis thaliana
Type: Gene Ontology causal activity model

Activities:
1. histone H3K36 dimethyltransferase activity, enabled by ASHH3 [PMID 25183522]
   input: HTR4 [PMID 25183522]
   occurs in: chromatin [PMID 25183522]
   part of: transcription elongation-coupled chromatin remodeling [PMID 25183522]
   provides input for step 2 (ASHH2 histone H3K36 trimethyltransferase activity) [PMID 25183522]
2. histone H3K36 trimethyltransferase activity, enabled by ASHH2 [PMID 25183522]
   input: HTR4 [PMID 25183522]
   occurs in: chromatin [PMID 25183522]
   part of: transcription elongation-coupled chromatin remodeling [PMID 25183522]
   provides input for step 3 (MRG2 histone H3K36me3 reader activity) [PMID 25183522]
3. histone H3K36me3 reader activity, enabled by MRG2 [PMID 25183522]
   input: SCL27 [PMID 25183522]; HTR4 [PMID 25183522]
   occurs in: chromatin [PMID 25183522]
   part of: transcription elongation-coupled chromatin remodeling [PMID 25183522]
   directly positively regulates (+) step 4 (SCL27 histone H4K5 acetyltransferase activity) [PMID 25183522]
4. histone H4K5 acetyltransferase activity, enabled by SCL27 [PMID 17877703, PMID 23273925]
   input: At1g07660 [PMID 17877703]
   occurs in: chromatin [PMID 17877703]
   part of: transcription elongation-coupled chromatin remodeling [PMID 17877703]

Gene products: ASHH2, ASHH3, At1g07660, HTR4, MRG2, SCL27